Candidate Mus musculus genes, from OCR of the figure and alias matching: nr, Keap1, mc

Caption: In MCs, Ang II generates ROS by activating NADPH oxdiases (NOX) through AT1 receptor signaling pathway. ROS subsequently raises [Ca2+]i either by stimulating Ca2+ release from endoplastic reticulum (ER)/sarcoplastic reticulum (SR) or by acutely activating Ca2+ permeable channels in the plasma membrane or both. An elevation of intracellular Ca2+ level triggers MC contraction and eventually results in a decrease in GFR. Synthetic triterpenoids bind to Keap1 in the cytoplasm of MC, which activates the Nrf2 transcription factor. In the nucleus of MCs, activated Nrf2 then promotes transcription of a variety of genes encoding antioxidant enzymes. The increased abundance of antioxidant enzymes reduces intracellular ROS produced by the Ang II signaling pathway, and consequently maintains an intracellular redox balance during Ang II stimulation (for simplicity, a classical Ang II-AT1 receptor signaling pathway was omitted).
Paper: The synthetic triterpenoid, RTA405, increases glomerular filtration rate and reduces angiotensin II-induced contraction of glomerular mesangial cells. Yanfeng Ding, et al. Kidney Int. 2013 May;83(5):845-854. PMC3600401, F10
Pathway figure: The synthetic triterpenoid, RTA405, increases glomerular filtration rate and reduces angiotensin II-induced contraction of glomerular mesangial cells
